MNXR133354: quinine 3-monooxygenase

Reaction: 2-Hydroxynevirapine (MNXM116792) + NADP(+) (MNXM5) + H2O (WATER) = H(+) (MNXM1) + nevirapine (MNXM64533) + O2 (MNXM735438) + NADPH (MNXM738702)
Mass and charge balanced.
Compounds:
- 2-Hydroxynevirapine (MNXM116792; chebi:174695), C15H14N4O2, charge 0, SMILES CC1=CC(=O)NC2=C1NC(=O)C1=CC=CN=C1N2C1CC1
- NADP(+) (MNXM5; chebi:58349), C21H25N7O17P3, charge -3, SMILES NC(=O)C1=CC=C[N+]([C@@H]2O[C@H](COP(=O)([O-])OP(=O)([O-])OC[C@H]3O[C@@H](N4C=NC5=C4N=CN=C5N)[C@H](OP(=O)([O-])[O-])[C@@H]3O)[C@@H](O)[C@H]2O)=C1
- H2O (WATER; mnx:WATER), H2O, charge 0, SMILES [H]O[H]
- H(+) (MNXM1; mnx:PROTON), H, charge 1, SMILES [H+]
- nevirapine (MNXM64533; chebi:63613), C15H14N4O, charge 0, SMILES CC1=C2NC(=O)C3=C(N=CC=C3)N(C3CC3)C2=NC=C1
- O2 (MNXM735438; chebi:15379), O2, charge 0, SMILES O=O
- NADPH (MNXM738702; chebi:57783), C21H26N7O17P3, charge -4, SMILES NC(=O)C1=CN([C@@H]2O[C@H](COP(=O)([O-])OP(=O)([O-])OC[C@H]3O[C@@H](N4C=NC5=C4N=CN=C5N)[C@H](OP(=O)([O-])[O-])[C@@H]3O)[C@@H](O)[C@H]2O)C=CC1
EC numbers: 1.14.14.55 (quinine 3-monooxygenase)

The same reaction in each source database:
- SABIO-RK 7296: H+ + NADPH + O2 + Nevirapine = H2O + NADP+ + 2-Hydroxy-nevirapine
